Participants:
- calcidiol: CHEBI:17933; formula C27H44O2, charge 0; SMILES C=C1CC[C@H](O)C/C1=C/C=C1\CCC[C@]2(C)[C@@H]([C@H](C)CCCC(C)(C)O)CC[C@@H]12
- UDP-alpha-D-glucuronate [UDP-α-D-glucuronate(3−)]: CHEBI:58052; formula C15H19N2O18P2, charge -3; SMILES O=C([O-])[C@H]1O[C@H](OP(=O)([O-])OP(=O)([O-])OC[C@H]2O[C@@H](n3ccc(=O)[nH]c3=O)[C@H](O)[C@@H]2O)[C@H](O)[C@@H](O)[C@@H]1O
- calcidiol 25-O-(beta-D-glucuronide) [calcidiol 25-O-(β-D-glucuronate)]: CHEBI:139277; formula C33H51O8, charge -1; SMILES C=C1CC[C@H](O)C/C1=C/C=C1\CCC[C@]2(C)[C@@H]([C@H](C)CCCC(C)(C)O[C@@H]3O[C@H](C(=O)[O-])[C@@H](O)[C@H](O)[C@H]3O)CC[C@@H]12
- UDP [UDP(3−)]: CHEBI:58223; formula C9H11N2O12P2, charge -3; SMILES O=c1ccn([C@@H]2O[C@H](COP(=O)([O-])OP(=O)([O-])[O-])[C@@H](O)[C@H]2O)c(=O)[nH]1
- H(+) [hydron]: CHEBI:15378; formula H, charge 1; SMILES [H+]
Reaction SMILES (left to right): [H][C@@]12CC[C@]([H])([C@H](C)CCCC(C)(C)O)[C@@]1(C)CCC/C2=C\C=C1\C[C@@H](O)CCC1=C.O=C1C=CN([C@@H]2O[C@H](COP(=O)([O-])OP(=O)([O-])O[C@H]3O[C@H](C(=O)[O-])[C@@H](O)[C@H](O)[C@H]3O)[C@@H](O)[C@H]2O)C(=O)N1>>[H][C@@]12CC[C@]([H])([C@H](C)CCCC(C)(C)O[C@@H]3O[C@H](C(=O)[O-])[C@@H](O)[C@H](O)[C@H]3O)[C@@]1(C)CCC/C2=C\C=C1\C[C@@H](O)CCC1=C.O=C1C=CN([C@@H]2O[C@H](COP(=O)([O-])OP(=O)([O-])[O-])[C@@H](O)[C@H]2O)C(=O)N1.[H+]
Status: approved, chemically balanced.

Enzymes curated in Swiss-Prot (4 proteins, 3 organisms):
- Homo sapiens (Human): UGT1A4, UDP-glucuronosyltransferase 1A4 (P22310; physiological direction left-to-right; experimental; PMID:24641623); UGT1A3, UDP-glucuronosyltransferase 1A3 (P35503; physiological direction left-to-right; experimental; PMID:24641623)
- Oryctolagus cuniculus (Rabbit): Ugt1a4, UDP-glucuronosyltransferase 1A4 (Q28612; physiological direction left-to-right; by similarity)
- Rattus norvegicus (Rat): Ugt1a3, UDP-glucuronosyltransferase 1A3 (Q64637; physiological direction left-to-right; by similarity)

Literature: PMID:24641623

These participants make up RHEA:55840: calcidiol + UDP-alpha-D-glucuronate = calcidiol 25-O-(beta-D-glucuronide) + UDP + H(+)
Gene Ontology function: GO:0015020 glucuronosyltransferase activity
Specific form of: alcohol glucuronate acceptor + UDP-alpha-D-glucuronate = a beta-D-glucuronoside + UDP + H(+) (RHEA:63692)
